Pathway figure: Schematic illustration of different pathways of glucose metabolism in cancer cells
Paper: The Role of Glucose Metabolism and Glucose-Associated Signalling in Cancer. Rainer Wittig, et al. Perspect Medicin Chem. 2007;1:64-82. PMC2754915, F1
Possible Homo sapiens genes, matched automatically to the figure's text: TKTL1, FASN, LDHA, PDC
Possible Mus musculus genes, matched automatically to the figure's text: Hk, Tktl1, Fasn, Ldha, Pdc

Caption: Schematic illustration of different pathways of glucose metabolism in cancer cells. Glucose enters the cell via glucose transporter proteins (GLUT). Metabolic flux rates in different pathways are determined by the regulation of rate-limiting enzymes as described in the text, as well as by the balanced equilibrium of respective intermediates. Enzymes, reactions, and intermediates of the Embden-Meyerhof pathway are coloured in red, whereas those of the PPP are coloured in blue. Selected enzymes which are referred to in the text are listed at their respective positions. The oxidative branch of the PPP delivers ribose-5-phosphate for the biosynthesis of nucleotides, as well as NADPH for reductive biosynthesis, for the regulation of the redox state within the cell, and for the detoxification of ROS. Within the illustration of the non-oxidative PPP, C3, C7, C6, and C4 indicate sugar phosphate intermediates, which are interconverted in equilibrium reactions by the transketolase and transaldolase enzymes. Xylulose-5-phosphate, the concentration of which determines the flux rates through both major pathways, may be generated from glucose-6-phosphate via the oxidative or the non-oxidative branch of the PPP. It may serve as a substrate for TKTL1 in a putative cleavage reaction, which generates GAP and a 2-carbon unit, probably acetyl-CoA. Cytosolic acetyl-CoA is utilized for glucose-induced lipogenesis. GAP, which is also generated in the Embden-Meyerhof pathway, may be further metabolized either in the Embden-Meyerhof pathway, or via methylglyoxal to D-lactate. In cancer cells, the generation of L-lactate from pyruvate is predominantly catalyzed by LDHA. Both lactate stereo-isomers are in an equilibrium with pyruvate. Since the oxidation of pyruvate is frequently inhibited in cancer cells (see text), high amounts of lactate are exported via monocarboxylate transporters (MCT).
